7-cyano-7-deazaguanine biosynthesis in Yersinia pestis (strain Pestoides F)

Class: Purine metabolism

Member: 7-cyano-7-deazaguanine synthase, gene queC (YPDSF_2785), UniProt A4TPD5, EC 6.3.4.20
  7-carboxy-7-carbaguanine + NH4(+) + 2 ATP => 7-cyano-7-carbaguanine + 2 AMP + 2 diphosphate + 2 H(+) [RHEA:27982]
  7-carboxy-7-carbaguanine + ATP + H(+) => 7-carboxyadenylyl-7-carbaguanine + diphosphate [RHEA:85175]
  7-carboxyadenylyl-7-carbaguanine + NH4(+) => 7-amido-7-carbaguanine + AMP + 2 H(+) [RHEA:85179]
  7-amido-7-carbaguanine + ATP => 7-iminomethyladenylyl-7-carbaguanine + diphosphate [RHEA:85183]
  7-iminomethyladenylyl-7-carbaguanine => 7-cyano-7-carbaguanine + AMP + H(+) [RHEA:85187]
  Cofactors: Zn(2+)
  Evidence for the pathway: by sequence model
